Caption: Aromatic amino acid biosynthetic pathway in plants. CM, chorismate mutase (* engaging step of the pathway). Arrow represents one biochemical reaction. PPA-AT, prephenate aminotransferase. ADT, arogenate dehydratase. ADH, arogenate dehydrogenase. In red: inhibition regulatory pathways. Glu, glutamate. Chorismate is converted to prephenic acid by the enzyme chorismate mutase (E.C. 5.4.99.5). Prephenate undergoes transamination by the enzyme prephenate aminotransferase (E.C. 2.6.1.79), using glutamate, producing L-arogenate and 2-oxoglutarate. The enzyme arogenate dehydratase (E.C. 4.2.1.91) completes the aromatic ring of the L-arogenate cycle by removing the hydroxyl and carboxylic groups attached to it, thus forming phenylalanine and generating H2O and CO2. To obtain tyrosine, arogenate is oxidized by the enzyme arogenate dehydrogenase (E.C. 1.3.1.43) with the cofactor NAD+, producing a molecule of CO2 and one of NADH
Paper: Exploring the Lesser-Known Bioactive Natural Products of Plant Species of the Genus Cannabis L.: Alkaloids, Phenolic Compounds, and Their Therapeutic Potential. Raphaël Boucher, et al. Plants (Basel). 2025 May;14(9). PMC12073235, F3
Pathway figure: Aromatic amino acid biosynthetic pathway in plants
